Intracellular demand in Homo sapiens
Subsystem of Recon3D, a genome-scale metabolic model of Homo sapiens. It holds 151 reactions.

Boundary reactions, lysosome, leaves the system: Asn X Ser FSLASH Thr l; Ser FSLASH Thr g; Protein-linked serine residue (glycosaminoglycan attachment site); GD3 (homo sapiens).

Boundary reactions, golgi apparatus, leaves the system: Core5 g; DsT antigen g; ((N-acetyl-D-glucosaminyl)5-(alpha-D-mannosyl)2-beta-D-mannosyl-diacetylchitobiosyl)-L-asparagine (protein); GD3 (homo sapiens); Sodium; Core7 g; Core8 g; GlcNAc-alpha-1,4-Core 2; STn antigen g; T antigen (core 1); Potassium.

Boundary reactions, endoplasmic reticulum, leaves the system: Deacylated-(phosphoethanolaminyl-dimannosyl),(phosphoethanolaminyl)-mannosyl-glucosaminyl-acylphosphatidylinositol; Deacylated-glycophosphatidylinositol (GPI)-anchored protein; Palmitoyl-CoA (n-C16:0CoA); Ethanolamine phosphate; Glycophosphatidylinositol (GPI) signal sequence (C-terminal peptide); M3Gacpail Prot Heparan Sulfate; ({[(mannosyl),(phosphoethanolaminyl)]-dimannosyl},{phosphoethanolaminyl})-mannosyl-glucosaminyl-acylphosphatidylinositol-Protein (M4B); 5-Hydroperoxy-6-trans-8,11,14-cis-eicosatetraenoate; Phosphatidylethanolamine (homo sapiens); Sodium; 15-Hydroperoxyeicosatetraenoic acid.

Boundary reactions, cytosol, leaves the system: 2-keto-3-deoxy-D-glycero-D-galactononic acid; Melanin c; Spermine; Taurine; L Cystine; Nicotinamide; L-Ascorbate; Potassium; ADPribose 2'-phosphate; Band membrane protein (methylated, universal, erythrocyte -> 2.1,3,4.1); Formate; 1D myo Inositol 1 3 4 5 tetrakisphosphate; 1D-myo-Inositol 1,3,4-trisphosphate; 1D myo Inositol 1 4 5 trisphosphate; Phosphatidylcholine (homo sapiens); Menaquinone-10; Menaquinone 7; Menaquinone 8; Menaquinone-9; Myelin Sheath; Phosphocreatine; Tachysterol 3; Phytosphingosine-1-Phosphate; Isochenodeoxycholic acid; 3beta,7alpha-Dihydroxy-5beta-cholanic acid; Lithocholic acid-24glucuronide, CDCA-24G; 3-dehydro-Deoxycholate; 7-Dehydrochenodeoxycholic acid; 7oxo-3alpha-hydroxy-5beta-cholan-24-oic acid; 7-Dehydrocholic acid; 7-Oxodeoxycholic acid; 7oxo-3alpha,12alpha-Dihydroxy-5beta-cholan-24-oic acid; Lithocholic acid-3glucuronide, CDCA-3G; Taurochenodeoxycholic acid 3-sulfate; Taurohyocholic acid; N-(3alpha,6alpha,7alpha-Trihydroxy-5beta-cholan-24-oyl)taurine; Cholic acid-24glucuronide, CA-24G; Cholic acid 3-sulfate; Deoxycholic acid-24glucuronide, CDA-24G; Deoxycholic acid 3-sulfate; Ursocholic acid; 3alpha,7beta,12alpha-Trihydroxy-5beta-cholan-24-oic acid; 3alpha,7beta,12alpha-Trihydroxy-5beta-cholanic acid; 7beta-Hydroxyisocholic acid; 7-Epicholic acid; Glycocholic acid 3-sulfate; Ursodeoxycholic acid 3-sulfate; Glycochenodeoxycholic acid 3-sulfate; Glycodeoxycholic acid 3-sulfate; Glycoursodeoxycholic acid 3-sulfate; Hyocholic acid-24glucuronide, HCA-24G; Hyocholic acid-6glucuronide, HCA-6G; Hyodeoxycholic acid-24glucuronide, HDCA-24G; 5-S-glutathionyl-L-DOPA; 5,6-indolequinone-2-carboxylate; Indole-5,6-Quinone; 5-S-glutathionyl-dopamine; Dopaminochrome; 4-Aminobutanoate; Serotonin; Adrenaline; Norepinephrine; Tyramine; L Kynurenine; Alpha-Tocotrienol; Beta-Tocopherol; Gamma-Tocopherol; Anthranilate; Folate; (R)-Pantothenate; Phosphatidylethanolamine (homo sapiens); 2-Oxoglutarate; 1D-myo-Inositol 1,4-bisphosphate; Menaquinone-11; D Galactosamine; N-Acetylmethionine; Sodium; 2-Hydroxyhexadecanal; Nitrite; 6-Hydroxydopamine-Quinone; 12-Dehydrocholic acid; 12-Oxodeoxycholic acid; 12oxo-3alpha,7alpha-Dihydroxy-5beta-cholan-24-oic acid; 3-Dehydrochenodeoxychollyc acid; 7oxo-3alpha-hydroxy-5beta-cholan-24-oic acid; 3-Dehydrocholic acid; 3oxo-7alpha,12alpha-Dihydroxy-5beta-cholan-24-oic acid; 3-dehydro-Lithocholate; Chenodeoxycholic acid-24glucuronide, CDCA-24G; Chenodeoxycholic acid-3glucuronide, CDCA-3G; Coprostanol; Deoxycholic acid-3glucuronide, CDA-3G; Hyodeoxycholic acid-6glucuronide, HDCA-6G; Hyocholic acid; gamma-Muricholate; Isochenodeoxycholic acid; 3beta,7alpha,12alpha-Trihydroxy-5beta-cholanic acid; Lithocholic acid 3-sulfate; Taurocholic acid 3-sulfate; Taurodeoxycholic acid 3-sulfate; Tauroursodeoxycholic acid 3-sulfate; 5-S-Cysteinyldopa; 4-S-Glutathionyl-5,6-Dihydroxyindoline; 5-S-Cysteinyldopamine; Dopamine; Acetylcholine; Histamine extracellular; 4-Hydroxy-2-quinolinecarboxylic acid; protein.

Boundary reactions, nucleus, leaves the system: 4-oxo-retonoic acid; Phosphatidylinositol-3,5-bisphosphate (Homo sapiens); 15-Hydroperoxyeicosatetraenoic acid; Sphinganine 1 phosphate; Sphingosine 1-phosphate; Gda1 Hs; 13-cis-oxo-retinoic acid; 13-cis-retinoate; DATP; DCTP; DGTP; DTTP; 4 hydroxy retinoic acid; 1-alpha,25-Dihydroxyvitamin D3; 4-Aminobutanoate; ITP; Retinoate; Ganglioside GM1 (homo sapiens); Biotin.

Boundary reactions, mitochondria, leaves the system: Trans 4 Hydroxy L proline; GD3 (homo sapiens); Thiamin; DATP; DCTP; DGTP; DTTP; Cob II alamin C62H88CoN13O14P; 1-alpha,24R,25-Trihydroxyvitamin D2; Biotin.

Boundary reactions, peroxisome/glyoxysome, leaves the system: Sodium; 15-Hydroperoxyeicosatetraenoic acid.